Organism: Saccharophagus degradans (strain 2-40 / ATCC 43961 / DSM 17024)

Member: 3-ketoacyl-CoA thiolase, gene fadA (Sde_1606), UniProt Q21KB1, EC 2.3.1.16
  an acyl-CoA + acetyl-CoA = a 3-oxoacyl-CoA + CoA [RHEA:21564]
  Location: Cytoplasm
  Evidence for the pathway: by sequence model

Pathway: fatty acid beta-oxidation (lipid metabolism) in Saccharophagus degradans (strain 2-40 / ATCC 43961 / DSM 17024).
